2,2'-azino-bis-(3-ethylbenzothiazoline-6-sulfonate) radical cation (cpd23840) in ModelSEED biochemistry

formula C18H17N4O6S4, charge 0, mass 514.0; SMILES CCN1\C(Sc2cc(ccc12)S([O-])(=O)=O)=N\N=C1\Sc2cc(ccc2N1CC)[S+](O)(=O)=O; InChIKey HFNOFNDLBTVECO-YAFCTCPESA-M

Synonyms: 2,2'-azino-di-(3-ethylbenzothiazoline)-6-sulfonic acid radical cation; 2,2'-azino-di-(3-ethylbenzothiazoline-6-sulfonate) radical cation; ABTS radical cation

MetaCyc CPD-13347

Formed in:
- H2O2 + 4 H+ + 2 2,2'-azino-bis-(3-ethylbenzothiazoline-6-sulfonate) => 2 H2O + 2 2,2'-azino-bis-(3-ethylbenzothiazoline-6-sulfonate) radical cation (rxn57987)
- O2 + 8 H+ + 4 2,2'-azino-bis-(3-ethylbenzothiazoline-6-sulfonate) => 2 H2O + 4 2,2'-azino-bis-(3-ethylbenzothiazoline-6-sulfonate) radical cation (rxn59033)
Consumed in:
- e- + 2 2,2'-azino-bis-(3-ethylbenzothiazoline-6-sulfonate) radical cation <=> 2 H+ + 2 2,2'-azino-bis-(3-ethylbenzothiazoline-6-sulfonate) (rxn22824, EC 1.10.3.-)
- e- + 2,2'-azino-bis-(3-ethylbenzothiazoline-6-sulfonate) radical cation <=> H+ + 2,2'-azino-bis-(3-ethylbenzothiazoline-6-sulfonate) (rxn45442)